Regulated operon: sspF
Species: Bacillus subtilis 168
Database: DBTBS 4.1

Genes
Genes Synonyms Direction Genome position Function COG ID
sspF 0.3 kb gene + 53183..53368

sspF-BAC  

Operon evidence: Northern blotting (0.3 kb transcript)
Reference: Stephens MA, et al. (1984), Ollington JF & Losick R (1981)

Promoters

Binding factor Regulation Location Absolute position Binding seq.(cis-element) Experimental evidence
SigG Promoter -39:+12 53083..53133 TTTAACGAAAGTTCCATCTGATTTAACAAAAGATAAAACAGTCACATATTA Stephens MA, et al. (1984): S1 DP RG DB

Terminator

Terminator sequence Absolute position Position from stop codon Free energy [kcal/mol] Downstream of
GTGACCCGGGGGACGTGCTGTTCCCTGGTTTTTTTATTTTGGA
     >>>>>>>>>     <<<<<<<<<
53378..53400
10..32
-16.6
sspF
